MNXR177137: RXN-8259.c

Reaction: UNKNOWN = Calystegin A3
Not balanced or not checked.

The same reaction in each source database:
- ModelSEED rxn24725 (RXN-8259.c): UNKNOWN = Calystegin A3
